MNXR154794: Metabolism (Formation/Degradation) of AspGlu

Reaction: L-aspartate + L-glutamate = Aspartyl-Glutamate + H2O
Mass and charge balanced.

The same reaction in each source database:
- BiGG ASPGLUr (Metabolism (Formation/Degradation) of AspGlu): L-Aspartate + L-Glutamate = H2O H2O + Aspartyl-Glutamate
- VMH ASPGLUr: Water + Aspartyl-Glutamate => L-glutamate + L-aspartate
